Activation of the Fas/FasL apoptotic pathway by interaction of Fas+ cells with FasL
Aerosol Therapy for the Treatment of Osteosarcoma Lung Metastases: Targeting the Fas/FasL Pathway and Rationale for the Use of Gemcitabine. Nancy Gordon, et al. J Aerosol Med Pulm Drug Deliv. 2010 Aug;23(4):189-196. PMC3133834, F1

Activation of the Fas/FasL apoptotic pathway by interaction of Fas+ cells with FasL. The classical (type I) apoptosis pathway involves caspase 8. Fas (a) binds with Fas ligand (FasL, b), the death-inducing signaling complex (DISC) (c) assembles, procaspase 8 is cleaved, and caspase 8 (c) is activated. Cleaved caspase 8 (d) triggers activation of effector caspases 3, 6, and 7 (e), and apoptosis occurs (f). The mitochondrial pathway involves caspase 9. Procaspase 9 (g) is activated upon the release of cytochrome c (h), which binds apoptotic protease activating factor- 1 (Apaf-1) (i). The activated complex, apoptosome, (j) cleaves and activates effector caspases 3, 6, and 7 (e), with subsequent apoptosis (f). FADD = Fas-associated death domain protein; FLIP = FLICE inhibitory protein; Bcl-2 = B-cell lymphoma protein 2; IAPs = inhibitor of apoptotic proteins.

Text mining of the figure suggests these Mus musculus genes: Fasl, Fas, Bid, Diablo
